Phospholipid metabolism in Oleidesulfovibrio alaskensis (strain ATCC BAA-1058 / DSM 17464 / G20) (Desulfovibrio alaskensis)

Class: Lipid metabolism

Member: Phosphate acyltransferase, gene plsX (Dde_2427), UniProt Q30YM2, EC 2.3.1.274
  a fatty acyl-[ACP] + phosphate = an acyl phosphate + holo-[ACP] [RHEA:42292]
  Location: Cytoplasm
  Function: Catalyzes the reversible formation of acyl-phosphate (acyl-PO(4)) from acyl-[acyl-carrier-protein] (acyl-ACP). This enzyme utilizes acyl-ACP as fatty acyl donor, but not acyl-CoA.
  Evidence for the pathway: by sequence model
Member: Glycerol-3-phosphate acyltransferase, gene plsY (Dde_0172), UniProt Q317C3, EC 2.3.1.275
  an acyl phosphate + sn-glycerol 3-phosphate = a 1-acyl-sn-glycero-3-phosphate + phosphate [RHEA:34075]
  Location: Cell inner membrane; Multi-pass membrane protein
  Evidence for the pathway: by sequence model
